Text mining of the figure suggests these Homo sapiens genes: TAM, KLF4, GLI1, CREB1, AHR, SOCS2, TRAF6, PROM2, TAL1, MICA, CDKN1A, MYC, NOTCH3

Caption: KLF4‐targeted therapeutic strategies in TME. (A) Reprogramming TAM polarization by blocking KLF4‐mediated M2 differentiation, via inhibition of upstream pathways (Hh/Gli1, p38 MAPK/Creb1, AHR/SOCS2/TRAF6) or disrupting KLF4 binding to promoters of M2‐associated genes. (B) APTO‐253 treatment in cancer cell lines (T‐ALL, AML, ovarian cancer, and TNBC) inhibits KLF4‐driven oncogenic pathways (SE/TAL1, p300/CBP/MICA, CDKN1A/MYC, NOTCH3, and NOXA), with IC50 values between 0.04 and 2.6 μM; combination therapy with paclitaxel and cisplatin enhances cytotoxicity. (C) Xenograft studies in nude mice bearing various tumors (colon adenocarcinoma, NSCLC, squamous cell carcinoma, mesothelioma, and AML) demonstrate that cyclical APTO‐253 dosing induces KLF4 expression and suppresses tumor growth. (D) Phase I clinical trials of APTO‐253 in solid and hematologic malignancies show antitumor activity (23.8% stable disease) across multiple dosing regimens without DLTs or SAEs
Paper: Krüppel‐Like Factor 4, a Hub Gate for Cell Crosstalk in Tumor Microenvironment. Min Tang, et al. Cancer Med. 2026 Jan;15(1). PMC12800926, F4
Pathway figure: KLF4‐targeted therapeutic strategies in TME
